Inner membrane protein YbiR (ybiR, b0818, UniProt P75788)

Organism: Escherichia coli K-12 MG1655
General function: transmembrane transport

Gene Ontology:
Function: integral component of membrane; plasma membrane; transmembrane transport